2,4-dinitrotoluene
Pimephales promelas, Comparative Toxicogenomics Database, MeSH C016403

2,4-dinitrotoluene results in decreased expression of mRNA:
- ACADSB, APOA1, APOB, COX1, FABP10A, FAF1, GAPDH, PPARA, PPARG, PVALB3, RPL10A, TF, TIMP2, TNNI2 (PMID 16917068)

2,4-dinitrotoluene affects the expression of mRNA:
- COX1, FABP10A, FAF1, GAPDH, HBA, PVALB3, RPL10A, TNNI2 (PMID 16917068)

2,4-dinitrotoluene results in increased expression of mRNA:
- HBA1 (PMID 16917068)
